MIBiG BGC0003370: Cyclo(L-Trp-L-Trp), tetratryptomycin B, tetratryptomycin A, Cyctetryptomycin A  and 1 more

Organism: Saccharopolyspora hirsuta DSM 44795 ATCC 20501 (NCBI taxon 146035)
Biosynthetic class: other (Cyclic Dipeptide Synthetase)
Locus: FNVB01000002.1, positions 1402035-1405334. Evidence linking the locus to the compound: Heterologous expression [doi:10.1021/acs.orglett.1c01022]; In vitro expression [doi:10.1021/acs.orglett.1c01022]
Annotation: completeness unknown, quality questionable.

Compounds
- Cyclo(L-Trp-L-Trp): C22H20N4O2, 372.4206 Da; SMILES O=C([C@H](CC1=CNC2=C1C=CC=C2)N3)N[C@@H](CC4=CNC5=C4C=CC=C5)C3=O; structure evidence: Other (Heterologous Expression and Purification) [doi:10.1021/acs.orglett.1c01022]
- tetratryptomycin B: C44H38N8O4, 742.3016 Da; SMILES O=C(N1[C@H]2CC3(C4=C(C=CC=C4)N[C@]13[H])N(C=C5C[C@H]6NC([C@@H](CC7=CNC8=C7C=CC=C8)NC6=O)=O)C9=C5C=CC=C9)[C@@H](NC2=O)CC%10=CNC%11=C%10C=CC=C%11; bioactivity: Neuroprotective; structure evidence: Other (In vitro) [doi:10.1021/acs.orglett.1c01022]
- tetratryptomycin A: C44H38N8O4, 742.3016 Da; SMILES O=C([C@H](CC1=CNC2=C1C=CC=C2)NC3=O)N4[C@H]3C[C@]5(C6=C(N[C@@]45[H])C=CC=C6)[C@@]78C[C@@H]9N(C([C@H](CC%10=CNC%11=C%10C=CC=C%11)NC9=O)=O)[C@@]7(NC%12=C8C=CC=C%12)[H]; structure evidence: Other (In vitro) [doi:10.1021/acs.orglett.1c01022]
- Cyctetryptomycin A : C44H36N8O4, 740.2860 Da; SMILES O=C([C@@H](CC1=C2NC3=C1C=CC=C3)NC4=O)N5[C@@H]4C[C@@]6(C7=C(N[C@]56[H])C=CC=C7)[C@@]89C[C@@H]%10N(C([C@](CC%112C(C=CC=C%12)=C%12N[C@]%11%13[H])([H])N%13C%10=O)=O)[C@@]8(NC%14=C9C=CC=C%14)[H]; structure evidence: Other (Heterologous Expression and Purification) [doi:10.1021/acs.orglett.1c01022]
- cyctetryptomycin B: C44H36N8O4, 740.2860 Da; SMILES O=C([C@@H](CC1=C2NC3=C1C=CC=C3)NC4=O)N5[C@@H]4C[C@@H]6C7=C(N([C@@]89C[C@@H]%10N(C([C@](CC%112C(C=CC=C%12)=C%12N[C@]%11%13[H])([H])N%13C%10=O)=O)[C@@]8(NC%14=C9C=CC=C%14)[H])[C@]56[H])C=CC=C7; structure evidence: Other (Heterologous Expression) [doi:10.1021/acs.orglett.1c01022]

References: doi:10.1021/acs.orglett.1c01022